One subsystem of iYS1720, a genome-scale metabolic model of Salmonella pan-reactome: 232 reactions and 23 genes (part 2 of 2).

119. 2-acyl-glycerophospho-glycerol acyltransferase (n-C18:1)
   2-Acyl-sn-glycero-3-phosphoglycerol (n-C18:1) + ATP + Octadecenoate (n-C18:1) → AMP + Phosphatidylglycerol (dioctadec-11-enoyl, n-C18:1) + Diphosphate  (cytosol)
   Genes: Aas [STM3010]

120. Lysophospholipase L2 (2-acylglycerophosphoethanolamine, n-C14:0)
   2-Acyl-sn-glycero-3-phosphoethanolamine (n-C14:0) + H2O → Sn-Glycero-3-phosphoethanolamine + H+ + Tetradecanoate (n-C14:0)  (cytosol)
   Genes: PldB [STM3961]

121. Lysophospholipase L2 (2-acylglycerophosphoethanolamine, n-C14:1)
   2-Acyl-sn-glycero-3-phosphoethanolamine (n-C14:1) + H2O → Sn-Glycero-3-phosphoethanolamine + H+ + Tetradecenoate (n-C14:1)  (cytosol)
   Genes: PldB [STM3961]

122. Lysophospholipase L2 (2-acylglycerophosphoethanolamine, n-C16:0), EC 3.1.1.5
   2-Acyl-sn-glycero-3-phosphoethanolamine (n-C16:0) + H2O → Sn-Glycero-3-phosphoethanolamine + H+ + Hexadecanoate (n-C16:0)  (cytosol)
   Genes: PldB [STM3961]

123. Lysophospholipase L2 (2-acylglycerophosphoethanolamine, n-C16:1)
   2-Acyl-sn-glycero-3-phosphoethanolamine (n-C16:1) + H2O → Sn-Glycero-3-phosphoethanolamine + H+ + Hexadecenoate (n-C16:1)  (cytosol)
   Genes: PldB [STM3961]

124. Lysophospholipase L2 (2-acylglycerophosphoethanolamine, n-C18:0), EC 3.1.1.5
   2-Acyl-sn-glycero-3-phosphoethanolamine (n-C18:0) + H2O → Sn-Glycero-3-phosphoethanolamine + H+ + Octadecanoate (n-C18:0)  (cytosol)
   Genes: PldB [STM3961]

125. Lysophospholipase L2 (2-acylglycerophosphoethanolamine, n-C18:1)
   2-Acyl-sn-glycero-3-phosphoethanolamine (n-C18:1) + H2O → Sn-Glycero-3-phosphoethanolamine + H+ + Octadecenoate (n-C18:1)  (cytosol)
   Genes: PldB [STM3961]

126. Lysophospholipase L2 (2-acylglycerophosphoglycerol, n-C12:0)
   2-Acyl-sn-glycero-3-phosphoglycerol (n-C12:0) + H2O → Dodecanoate (n-C12:0) + Glycerophosphoglycerol + H+  (cytosol)
   Genes: PldB [STM3961]

127. Lysophospholipase L2 (2-acylglycerophosphoglycerol, n-C14:0)
   2-Acyl-sn-glycero-3-phosphoglycerol (n-C14:0) + H2O → Glycerophosphoglycerol + H+ + Tetradecanoate (n-C14:0)  (cytosol)
   Genes: PldB [STM3961]

128. Lysophospholipase L2 (2-acylglycerophosphoglycerol, n-C14:1)
   2-Acyl-sn-glycero-3-phosphoglycerol (n-C14:1) + H2O → Glycerophosphoglycerol + H+ + Tetradecenoate (n-C14:1)  (cytosol)
   Genes: PldB [STM3961]

129. Lysophospholipase L2 (2-acylglycerophosphoglycerol, n-C16:0)
   2-Acyl-sn-glycero-3-phosphoglycerol (n-C16:0) + H2O → Glycerophosphoglycerol + H+ + Hexadecanoate (n-C16:0)  (cytosol)
   Genes: PldB [STM3961]

130. Lysophospholipase L2 (2-acylglycerophosphoglycerol, n-C16:1)
   2-Acyl-sn-glycero-3-phosphoglycerol (n-C16:1) + H2O → Glycerophosphoglycerol + H+ + Hexadecenoate (n-C16:1)  (cytosol)
   Genes: PldB [STM3961]

131. Lysophospholipase L2 (2-acylglycerophosphoglycerol, n-C18:0)
   2-Acyl-sn-glycero-3-phosphoglycerol (n-C18:0) + H2O → Glycerophosphoglycerol + H+ + Octadecanoate (n-C18:0)  (cytosol)
   Genes: PldB [STM3961]

132. Lysophospholipase L2 (2-acylglycerophosphoglycerol, n-C18:1)
   2-Acyl-sn-glycero-3-phosphoglycerol (n-C18:1) + H2O → Glycerophosphoglycerol + H+ + Octadecenoate (n-C18:1)  (cytosol)
   Genes: PldB [STM3961]

133. Phosphatidylglycerol phosphate phosphatase (periplasm, n-C14:0), EC 3.1.3.27
   H2O + Phosphatidylglycerophosphate (didodecanoyl, n-C12:0) → Phosphatidylglycerol (didodecanoyl, n-C12:0) + Phosphate  (periplasm)
   Genes: PgpB [STM1710] or PgpA [STM0420]

134. Cardiolipin synthase (periplasmic, n-C12:0)
   2 Phosphatidylglycerol (didodecanoyl, n-C12:0) ⇌ Cardiolipin (tetradodecanoyl, n-C12:0) + Glycerol  (periplasm)
   Genes: Cls [STM1739] or YbhO [STM0812]

135. Cardiolipin hydrolase (periplasm, n-C12:0)
   Cardiolipin (tetradodecanoyl, n-C12:0) + H2O → H+ + 1,2-didodecanoyl-sn-glycerol 3-phosphate + Phosphatidylglycerol (didodecanoyl, n-C12:0)  (periplasm)

136. Phosphatidate phosphatase (periplasmic, n-C12:0)
   H2O + 1,2-didodecanoyl-sn-glycerol 3-phosphate → 1,2-Diacyl-sn-glycerol (didodecanoyl, n-C12:0) + Phosphate  (periplasm)
   Genes: PgpB [STM1710] (can also be spontaneous)

137. Phospholipase A1 (phosphatidate, n-C12:0) (periplasm), EC 3.1.1.32
   H2O + 1,2-didodecanoyl-sn-glycerol 3-phosphate → 2-dodecanoyl-sn-glycerol 3-phosphate + Dodecanoate (n-C12:0)  (periplasm)
   Genes: PldA [STM3957]

138. Phospholipase A2 (phosphatidate, n-C12:0) (periplasm), EC 3.1.1.4
   H2O + 1,2-didodecanoyl-sn-glycerol 3-phosphate → 1-dodecanoyl-sn-glycerol 3-phosphate + Dodecanoate (n-C12:0) + H+  (periplasm)
   Genes: PldA [STM3957]

139. Lysophospholipase L1 (2-acylglycerophosphotidate, n-C12:0) (periplasm), EC 3.1.1.5
   1-dodecanoyl-sn-glycerol 3-phosphate + H2O → Dodecanoate (n-C12:0) + Glycerol 3-phosphate + H+  (periplasm)
   Genes: TesA [STM0506]

140. Phospholipase A1 (phosphatidylglycerol, n-C12:0) (periplasm)
   H2O + Phosphatidylglycerol (didodecanoyl, n-C12:0) → 2-Acyl-sn-glycero-3-phosphoglycerol (n-C12:0) + Dodecanoate (n-C12:0) + H+  (periplasm)
   Genes: PldA [STM3957]

141. Phospholipase A2 (phosphatidylglycerol, n-C12:0) (periplasm)
   H2O + Phosphatidylglycerol (didodecanoyl, n-C12:0) → 1-Acyl-sn-glycero-3-phosphoglycerol (n-C12:0) + Dodecanoate (n-C12:0) + H+  (periplasm)
   Genes: PldA [STM3957]

142. Lysophospholipase L1 (2-acylglycerophosphoglycerol, n-C12:0) (periplasm)
   1-Acyl-sn-glycero-3-phosphoglycerol (n-C12:0) + H2O → Dodecanoate (n-C12:0) + Glycerophosphoglycerol + H+  (periplasm)
   Genes: TesA [STM0506]

143. Glycerophosphodiester phosphodiesterase (Glycerophosphoglycerol), EC 3.1.4.46
   Glycerophosphoglycerol + H2O → Glycerol 3-phosphate + Glycerol + H+  (periplasm)
   Genes: GlpQ [STM2282]

144. Cardiolipin synthase (periplasmic, n-C14:0)
   2 Phosphatidylglycerol (ditetradecanoyl, n-C14:0) ⇌ Cardiolipin (tetratetradecanoyl, n-C14:0) + Glycerol  (periplasm)
   Genes: Cls [STM1739] or YbhO [STM0812]

145. Cardiolipin hydrolase (periplasm, n-C14:0)
   Cardiolipin (tetratetradecanoyl, n-C14:0) + H2O → H+ + 1,2-ditetradecanoyl-sn-glycerol 3-phosphate + Phosphatidylglycerol (ditetradecanoyl, n-C14:0)  (periplasm)

146. Phosphatidate phosphatase (periplasmic, n-C14:0)
   H2O + 1,2-ditetradecanoyl-sn-glycerol 3-phosphate → 1,2-Diacyl-sn-glycerol (ditetradecanoyl, n-C14:0) + Phosphate  (periplasm)
   Genes: PgpB [STM1710] (can also be spontaneous)

147. Membrane 1-2-diacylglycerol composition based on http://www.biomedcentral.com/1752-0509/3/38
   14 1,2-Diacyl-sn-glycerol (ditetradecanoyl, n-C14:0) + 76 1,2-Diacyl-sn-glycerol (dihexadecanoyl, n-C16:0) + 4 1,2-Diacyl-sn-glycerol (dihexadec-9-enoyl, n-C16:1) + 2 1,2-Diacyl-sn-glycerol (dioctadecanoyl, n-C18:0) + 3 1,2-Diacyl-sn-glycerol (dioctadec-11-enoyl, n-C18:1) ⇌ 2 Membrane 1,2-diacylglycerol mixture  (periplasm)

148. Phospholipase A1 (phosphatidate, n-C14:0) (periplasm), EC 3.1.1.32
   H2O + 1,2-ditetradecanoyl-sn-glycerol 3-phosphate → 2-tetradecanoyl-sn-glycerol 3-phosphate + Tetradecanoate (n-C14:0)  (periplasm)
   Genes: PldA [STM3957]

149. Phospholipase A2 (phosphatidate, n-C14:0) (periplasm), EC 3.1.1.4
   H2O + 1,2-ditetradecanoyl-sn-glycerol 3-phosphate → 1-tetradecanoyl-sn-glycerol 3-phosphate + H+ + Tetradecanoate (n-C14:0)  (periplasm)
   Genes: PldA [STM3957]

150. Lysophospholipase L1 (2-acylglycerophosphotidate, n-C14:0) (periplasm), EC 3.1.1.5
   1-tetradecanoyl-sn-glycerol 3-phosphate + H2O → Glycerol 3-phosphate + H+ + Tetradecanoate (n-C14:0)  (periplasm)
   Genes: TesA [STM0506]

151. Membrane phosphatidate composition based on http://www.biomedcentral.com/1752-0509/3/38
   14 1,2-ditetradecanoyl-sn-glycerol 3-phosphate + 76 1,2-dihexadecanoyl-sn-glycerol 3-phosphate + 4 1,2-dihexadec-9-enoyl-sn-glycerol 3-phosphate + 2 1,2-dioctadecanoyl-sn-glycerol 3-phosphate + 3 1,2-dioctadec-11-enoyl-sn-glycerol 3-phosphate ⇌ 2 Membrane phosphatidate mixture  (periplasm)

152. Phospholipase A1 (phosphatidylglycerol, n-C14:0) (periplasm)
   H2O + Phosphatidylglycerol (ditetradecanoyl, n-C14:0) → 2-Acyl-sn-glycero-3-phosphoglycerol (n-C14:0) + H+ + Tetradecanoate (n-C14:0)  (periplasm)
   Genes: PldA [STM3957]

153. Phospholipase A2 (phosphatidylglycerol, n-C14:0) (periplasm)
   H2O + Phosphatidylglycerol (ditetradecanoyl, n-C14:0) → 1-Acyl-sn-glycero-3-phosphoglycerol (n-C14:0) + H+ + Tetradecanoate (n-C14:0)  (periplasm)
   Genes: PldA [STM3957]

154. Lysophospholipase L1 (2-acylglycerophosphoglycerol, n-C14:0) (periplasm)
   1-Acyl-sn-glycero-3-phosphoglycerol (n-C14:0) + H2O → Glycerophosphoglycerol + H+ + Tetradecanoate (n-C14:0)  (periplasm)
   Genes: TesA [STM0506]

155. Membrane phosphatidylglycerol composition based on http://www.biomedcentral.com/1752-0509/3/38
   14 Phosphatidylglycerol (ditetradecanoyl, n-C14:0) + 76 Phosphatidylglycerol (dihexadecanoyl, n-C16:0) + 4 Phosphatidylglycerol (dihexadec-9-enoyl, n-C16:1) + 2 Phosphatidylglycerol (dioctadecanoyl, n-C18:0) + 3 Phosphatidylglycerol (dioctadec-11-enoyl, n-C18:1) ⇌ 2 Membrane phosphatidylglycerol mixture  (periplasm)

156. Membrane cardiolipin composition based on http://www.biomedcentral.com/1752-0509/3/38
   14 Cardiolipin (tetratetradecanoyl, n-C14:0) + 76 Cardiolipin (tetrahexadecanoyl, n-C16:0) + 4 Cardiolipin (tetrahexadec-9-enoyl, n-C16:1) + 2 Cardiolipin (tetraoctadecanoyl, n-C18:0) + 3 Cardiolipin (tetraoctadec-11-enoyl, n-C18:1) ⇌ 2 Membrane cardiolipin mixture  (periplasm)

157. Cardiolipin synthase (periplasmic, n-C14:1)
   2 Phosphatidylglycerol (ditetradec-7-enoyl, n-C14:1) ⇌ Cardiolipin (tetratetradec-7-enoyl, n-C14:1) + Glycerol  (periplasm)
   Genes: Cls [STM1739] or YbhO [STM0812]

158. Cardiolipin hydrolase (periplasm, n-C14:1)
   Cardiolipin (tetratetradec-7-enoyl, n-C14:1) + H2O → H+ + 1,2-ditetradec-7-enoyl-sn-glycerol 3-phosphate + Phosphatidylglycerol (ditetradec-7-enoyl, n-C14:1)  (periplasm)

159. Phosphatidate phosphatase (periplasmic, n-C14:1)
   H2O + 1,2-ditetradec-7-enoyl-sn-glycerol 3-phosphate → 1,2-Diacyl-sn-glycerol (ditetradec-7-enoyl, n-C14:1) + Phosphate  (periplasm)
   Genes: PgpB [STM1710] (can also be spontaneous)

160. Phospholipase A1 (phosphatidate, n-C14:1) (periplasm), EC 3.1.1.32
   H2O + 1,2-ditetradec-7-enoyl-sn-glycerol 3-phosphate → 2-tetradec-7-enoyl-sn-glycerol 3-phosphate + Tetradecenoate (n-C14:1)  (periplasm)
   Genes: PldA [STM3957]

161. Phospholipase A2 (phosphatidate, n-C14:1) (periplasm), EC 3.1.1.4
   H2O + 1,2-ditetradec-7-enoyl-sn-glycerol 3-phosphate → 1-tetradec-7-enoyl-sn-glycerol 3-phosphate + H+ + Tetradecenoate (n-C14:1)  (periplasm)
   Genes: PldA [STM3957]

162. Lysophospholipase L1 (2-acylglycerophosphotidate, n-C14:1) (periplasm), EC 3.1.1.5
   1-tetradec-7-enoyl-sn-glycerol 3-phosphate + H2O → Glycerol 3-phosphate + H+ + Tetradecenoate (n-C14:1)  (periplasm)
   Genes: TesA [STM0506]

163. Phospholipase A1 (phosphatidylglycerol, n-C14:1) (periplasm)
   H2O + Phosphatidylglycerol (ditetradec-7-enoyl, n-C14:1) → 2-Acyl-sn-glycero-3-phosphoglycerol (n-C14:1) + H+ + Tetradecenoate (n-C14:1)  (periplasm)
   Genes: PldA [STM3957]

164. Phospholipase A2 (phosphatidylglycerol, n-C14:1) (periplasm)
   H2O + Phosphatidylglycerol (ditetradec-7-enoyl, n-C14:1) → 1-Acyl-sn-glycero-3-phosphoglycerol (n-C14:1) + H+ + Tetradecenoate (n-C14:1)  (periplasm)
   Genes: PldA [STM3957]

165. Lysophospholipase L1 (2-acylglycerophosphoglycerol, n-C14:1) (periplasm)
   1-Acyl-sn-glycero-3-phosphoglycerol (n-C14:1) + H2O → Glycerophosphoglycerol + H+ + Tetradecenoate (n-C14:1)  (periplasm)
   Genes: TesA [STM0506]

166. Cardiolipin synthase (periplasmic, n-C16:0)
   2 Phosphatidylglycerol (dihexadecanoyl, n-C16:0) ⇌ Cardiolipin (tetrahexadecanoyl, n-C16:0) + Glycerol  (periplasm)
   Genes: Cls [STM1739] or YbhO [STM0812]

167. Cardiolipin hydrolase (periplasm, n-C16:0)
   Cardiolipin (tetrahexadecanoyl, n-C16:0) + H2O → H+ + 1,2-dihexadecanoyl-sn-glycerol 3-phosphate + Phosphatidylglycerol (dihexadecanoyl, n-C16:0)  (periplasm)

168. Phosphatidate phosphatase (periplasmic, n-C16:0), EC 3.1.3.4
   H2O + 1,2-dihexadecanoyl-sn-glycerol 3-phosphate → 1,2-Diacyl-sn-glycerol (dihexadecanoyl, n-C16:0) + Phosphate  (periplasm)
   Genes: PgpB [STM1710] (can also be spontaneous)

169. Phospholipase A1 (phosphatidate, n-C16:0) (periplasm), EC 3.1.1.32
   H2O + 1,2-dihexadecanoyl-sn-glycerol 3-phosphate → 2-hexadecanoyl-sn-glycerol 3-phosphate + Hexadecanoate (n-C16:0)  (periplasm)
   Genes: PldA [STM3957]

170. Phospholipase A2 (phosphatidate, n-C16:0) (periplasm), EC 3.1.1.4
   H2O + 1,2-dihexadecanoyl-sn-glycerol 3-phosphate → 1-hexadecanoyl-sn-glycerol 3-phosphate + H+ + Hexadecanoate (n-C16:0)  (periplasm)
   Genes: PldA [STM3957]

171. Lysophospholipase L1 (2-acylglycerophosphotidate, n-C16:0) (periplasm), EC 3.1.1.5
   1-hexadecanoyl-sn-glycerol 3-phosphate + H2O → Glycerol 3-phosphate + H+ + Hexadecanoate (n-C16:0)  (periplasm)
   Genes: TesA [STM0506]

172. Phospholipase A1 (phosphatidylglycerol, n-C16:0) (periplasm)
   H2O + Phosphatidylglycerol (dihexadecanoyl, n-C16:0) → 2-Acyl-sn-glycero-3-phosphoglycerol (n-C16:0) + H+ + Hexadecanoate (n-C16:0)  (periplasm)
   Genes: PldA [STM3957]

173. Phospholipase A2 (phosphatidylglycerol, n-C16:0) (periplasm)
   H2O + Phosphatidylglycerol (dihexadecanoyl, n-C16:0) → 1-Acyl-sn-glycero-3-phosphoglycerol (n-C16:0) + H+ + Hexadecanoate (n-C16:0)  (periplasm)
   Genes: PldA [STM3957]

174. Lysophospholipase L1 (2-acylglycerophosphoglycerol, n-C16:0) (periplasm)
   1-Acyl-sn-glycero-3-phosphoglycerol (n-C16:0) + H2O → Glycerophosphoglycerol + H+ + Hexadecanoate (n-C16:0)  (periplasm)
   Genes: TesA [STM0506]

175. Cardiolipin synthase (periplasmic, n-C16:1)
   2 Phosphatidylglycerol (dihexadec-9-enoyl, n-C16:1) ⇌ Cardiolipin (tetrahexadec-9-enoyl, n-C16:1) + Glycerol  (periplasm)
   Genes: Cls [STM1739] or YbhO [STM0812]

176. Cardiolipin hydrolase (periplasm, n-C16:1)
   Cardiolipin (tetrahexadec-9-enoyl, n-C16:1) + H2O → H+ + 1,2-dihexadec-9-enoyl-sn-glycerol 3-phosphate + Phosphatidylglycerol (dihexadec-9-enoyl, n-C16:1)  (periplasm)

177. Phosphatidate phosphatase (periplasmic, n-C16:1)
   H2O + 1,2-dihexadec-9-enoyl-sn-glycerol 3-phosphate → 1,2-Diacyl-sn-glycerol (dihexadec-9-enoyl, n-C16:1) + Phosphate  (periplasm)
   Genes: PgpB [STM1710] (can also be spontaneous)

178. Phospholipase A1 (phosphatidate, n-C16:1) (periplasm)
   H2O + 1,2-dihexadec-9-enoyl-sn-glycerol 3-phosphate → 2-hexadec-9-enoyl-sn-glycerol 3-phosphate + Hexadecenoate (n-C16:1)  (periplasm)
   Genes: PldA [STM3957]

179. Phospholipase A2 (phosphatidate, n-C16:1) (periplasm)
   H2O + 1,2-dihexadec-9-enoyl-sn-glycerol 3-phosphate → 1-hexadec-9-enoyl-sn-glycerol 3-phosphate + H+ + Hexadecenoate (n-C16:1)  (periplasm)
   Genes: PldA [STM3957]

180. Lysophospholipase L1 (2-acylglycerophosphotidate, n-C16:1) (periplasm)
   1-hexadec-9-enoyl-sn-glycerol 3-phosphate + H2O → Glycerol 3-phosphate + H+ + Hexadecenoate (n-C16:1)  (periplasm)
   Genes: TesA [STM0506]

181. Phospholipase A1 (phosphatidylglycerol, n-C16:1) (periplasm)
   H2O + Phosphatidylglycerol (dihexadec-9-enoyl, n-C16:1) → 2-Acyl-sn-glycero-3-phosphoglycerol (n-C16:1) + H+ + Hexadecenoate (n-C16:1)  (periplasm)
   Genes: PldA [STM3957]

182. Phospholipase A2 (phosphatidylglycerol, n-C16:1) (periplasm)
   H2O + Phosphatidylglycerol (dihexadec-9-enoyl, n-C16:1) → 1-Acyl-sn-glycero-3-phosphoglycerol (n-C16:1) + H+ + Hexadecenoate (n-C16:1)  (periplasm)
   Genes: PldA [STM3957]

183. Lysophospholipase L1 (2-acylglycerophosphoglycerol, n-C16:1) (periplasm)
   1-Acyl-sn-glycero-3-phosphoglycerol (n-C16:1) + H2O → Glycerophosphoglycerol + H+ + Hexadecenoate (n-C16:1)  (periplasm)
   Genes: TesA [STM0506]

184. Cardiolipin synthase (periplasmic, n-C18:0)
   2 Phosphatidylglycerol (dioctadecanoyl, n-C18:0) ⇌ Cardiolipin (tetraoctadecanoyl, n-C18:0) + Glycerol  (periplasm)
   Genes: Cls [STM1739] or YbhO [STM0812]

185. Cardiolipin hydrolase (periplasm, n-C18:0)
   Cardiolipin (tetraoctadecanoyl, n-C18:0) + H2O → H+ + 1,2-dioctadecanoyl-sn-glycerol 3-phosphate + Phosphatidylglycerol (dioctadecanoyl, n-C18:0)  (periplasm)

186. Phosphatidate phosphatase (periplasmic, n-C18:0)
   H2O + 1,2-dioctadecanoyl-sn-glycerol 3-phosphate → 1,2-Diacyl-sn-glycerol (dioctadecanoyl, n-C18:0) + Phosphate  (periplasm)
   Genes: PgpB [STM1710] (can also be spontaneous)

187. Phospholipase A1 (phosphatidate, n-C18:0) (periplasm), EC 3.1.1.32
   H2O + 1,2-dioctadecanoyl-sn-glycerol 3-phosphate → 2-octadecanoyl-sn-glycerol 3-phosphate + Octadecanoate (n-C18:0)  (periplasm)
   Genes: PldA [STM3957]

188. Phospholipase A2 (phosphatidate, n-C18:0) (periplasm), EC 3.1.1.4
   H2O + 1,2-dioctadecanoyl-sn-glycerol 3-phosphate → 1-octadecanoyl-sn-glycerol 3-phosphate + H+ + Octadecanoate (n-C18:0)  (periplasm)
   Genes: PldA [STM3957]

189. Lysophospholipase L1 (2-acylglycerophosphotidate, n-C18:0) (periplasm), EC 3.1.1.5
   1-octadecanoyl-sn-glycerol 3-phosphate + H2O → Glycerol 3-phosphate + H+ + Octadecanoate (n-C18:0)  (periplasm)
   Genes: TesA [STM0506]

190. Phospholipase A1 (phosphatidylglycerol, n-C18:0) (periplasm)
   H2O + Phosphatidylglycerol (dioctadecanoyl, n-C18:0) → 2-Acyl-sn-glycero-3-phosphoglycerol (n-C18:0) + H+ + Octadecanoate (n-C18:0)  (periplasm)
   Genes: PldA [STM3957]

191. Phospholipase A2 (phosphatidylglycerol, n-C18:0) (periplasm)
   H2O + Phosphatidylglycerol (dioctadecanoyl, n-C18:0) → 1-Acyl-sn-glycero-3-phosphoglycerol (n-C18:0) + H+ + Octadecanoate (n-C18:0)  (periplasm)
   Genes: PldA [STM3957]

192. Lysophospholipase L1 (2-acylglycerophosphoglycerol, n-C18:0) (periplasm)
   1-Acyl-sn-glycero-3-phosphoglycerol (n-C18:0) + H2O → Glycerophosphoglycerol + H+ + Octadecanoate (n-C18:0)  (periplasm)
   Genes: TesA [STM0506]

193. Cardiolipin synthase (periplasmic, n-C18:1)
   2 Phosphatidylglycerol (dioctadec-11-enoyl, n-C18:1) ⇌ Cardiolipin (tetraoctadec-11-enoyl, n-C18:1) + Glycerol  (periplasm)
   Genes: Cls [STM1739] or YbhO [STM0812]

194. Cardiolipin hydrolase (periplasm, n-C18:1)
   Cardiolipin (tetraoctadec-11-enoyl, n-C18:1) + H2O → H+ + 1,2-dioctadec-11-enoyl-sn-glycerol 3-phosphate + Phosphatidylglycerol (dioctadec-11-enoyl, n-C18:1)  (periplasm)

195. Phosphatidate phosphatase (periplasmic, n-C18:1)
   H2O + 1,2-dioctadec-11-enoyl-sn-glycerol 3-phosphate → 1,2-Diacyl-sn-glycerol (dioctadec-11-enoyl, n-C18:1) + Phosphate  (periplasm)
   Genes: PgpB [STM1710] (can also be spontaneous)

196. Phospholipase A1 (phosphatidate, n-C18:1) (periplasm)
   H2O + 1,2-dioctadec-11-enoyl-sn-glycerol 3-phosphate → 2-octadec-11-enoyl-sn-glycerol 3-phosphate + Octadecenoate (n-C18:1)  (periplasm)
   Genes: PldA [STM3957]

197. Phospholipase A2 (phosphatidate, n-C18:1) (periplasm)
   H2O + 1,2-dioctadec-11-enoyl-sn-glycerol 3-phosphate → 1-octadec-11-enoyl-sn-glycerol 3-phosphate + H+ + Octadecenoate (n-C18:1)  (periplasm)
   Genes: PldA [STM3957]

198. Lysophospholipase L1 (2-acylglycerophosphotidate, n-C18:1) (periplasm)
   1-octadec-11-enoyl-sn-glycerol 3-phosphate + H2O → Glycerol 3-phosphate + H+ + Octadecenoate (n-C18:1)  (periplasm)
   Genes: TesA [STM0506]

199. Phospholipase A1 (phosphatidylglycerol, n-C18:1) (periplasm)
   H2O + Phosphatidylglycerol (dioctadec-11-enoyl, n-C18:1) → 2-Acyl-sn-glycero-3-phosphoglycerol (n-C18:1) + H+ + Octadecenoate (n-C18:1)  (periplasm)
   Genes: PldA [STM3957]

200. Phospholipase A2 (phosphatidylglycerol, n-C18:1) (periplasm)
   H2O + Phosphatidylglycerol (dioctadec-11-enoyl, n-C18:1) → 1-Acyl-sn-glycero-3-phosphoglycerol (n-C18:1) + H+ + Octadecenoate (n-C18:1)  (periplasm)
   Genes: PldA [STM3957]

201. Lysophospholipase L1 (2-acylglycerophosphoglycerol, n-C18:1) (periplasm)
   1-Acyl-sn-glycero-3-phosphoglycerol (n-C18:1) + H2O → Glycerophosphoglycerol + H+ + Octadecenoate (n-C18:1)  (periplasm)
   Genes: TesA [STM0506]

202. Phosphatidylglycerol phosphate phosphatase (periplasm, n-C14:0)
   H2O + Phosphatidylglycerophosphate (ditetradecanoyl, n-C14:0) → Phosphatidylglycerol (ditetradecanoyl, n-C14:0) + Phosphate  (periplasm)
   Genes: PgpB [STM1710] or PgpA [STM0420]

203. Phosphatidylglycerol phosphate phosphatase (periplasm, n-C14:1)
   H2O + Phosphatidylglycerophosphate (ditetradec-7-enoyl, n-C14:1) → Phosphatidylglycerol (ditetradec-7-enoyl, n-C14:1) + Phosphate  (periplasm)
   Genes: PgpA [STM0420] or PgpB [STM1710]

204. Phosphatidylglycerol phosphate phosphatase (periplasm, n-C16:0), EC 3.1.3.27
   H2O + Phosphatidylglycerophosphate (dihexadecanoyl, n-C16:0) → Phosphatidylglycerol (dihexadecanoyl, n-C16:0) + Phosphate  (periplasm)
   Genes: PgpA [STM0420] or PgpB [STM1710]

205. Phosphatidylglycerol phosphate phosphatase (periplasm, n-C16:1), EC 3.1.3.27
   H2O + Phosphatidylglycerophosphate (dihexadec-9-enoyl, n-C16:1) → Phosphatidylglycerol (dihexadec-9-enoyl, n-C16:1) + Phosphate  (periplasm)
   Genes: PgpB [STM1710] or PgpA [STM0420]

206. Phosphatidylglycerol phosphate phosphatase (periplasm, n-C18:0), EC 3.1.3.27
   H2O + Phosphatidylglycerophosphate (dioctadecanoyl, n-C18:0) → Phosphatidylglycerol (dioctadecanoyl, n-C18:0) + Phosphate  (periplasm)
   Genes: PgpB [STM1710] or PgpA [STM0420]

207. Phosphatidylglycerol phosphate phosphatase (periplasm, n-C18:1), EC 3.1.3.27
   H2O + Phosphatidylglycerophosphate (dioctadec-11-enoyl, n-C18:1) → Phosphatidylglycerol (dioctadec-11-enoyl, n-C18:1) + Phosphate  (periplasm)
   Genes: PgpA [STM0420] or PgpB [STM1710]

208. Phospholipase A1 (phosphatidylethanolamine, n-C12:0) (periplasm)
   H2O + Phosphatidylethanolamine (didodecanoyl, n-C12:0) → 2-Acyl-sn-glycero-3-phosphoethanolamine (n-C12:0) + Dodecanoate (n-C12:0) + H+  (periplasm)
   Genes: PldA [STM3957]

209. Phospholipase A1 (phosphatidylethanolamine, n-C14:0) (periplasm)
   H2O + Phosphatidylethanolamine (ditetradecanoyl, n-C14:0) → 2-Acyl-sn-glycero-3-phosphoethanolamine (n-C14:0) + H+ + Tetradecanoate (n-C14:0)  (periplasm)
   Genes: PldA [STM3957]

210. Phospholipase A1 (phosphatidylethanolamine, n-C14:1) (periplasm)
   H2O + Phosphatidylethanolamine (ditetradec-7-enoyl, n-C14:1) → 2-Acyl-sn-glycero-3-phosphoethanolamine (n-C14:1) + H+ + Tetradecenoate (n-C14:1)  (periplasm)
   Genes: PldA [STM3957]

211. Phospholipase A1 (phosphatidylethanolamine, n-C16:0) (periplasm), EC 3.1.1.32
   H2O + Phosphatidylethanolamine (dihexadecanoyl, n-C16:0) → 2-Acyl-sn-glycero-3-phosphoethanolamine (n-C16:0) + H+ + Hexadecanoate (n-C16:0)  (periplasm)
   Genes: PldA [STM3957]

212. Phospholipase A1 (phosphatidylethanolamine, n-C16:1) (periplasm)
   H2O + Phosphatidylethanolamine (dihexadec-9enoyl, n-C16:1) → 2-Acyl-sn-glycero-3-phosphoethanolamine (n-C16:1) + H+ + Hexadecenoate (n-C16:1)  (periplasm)
   Genes: PldA [STM3957]

213. Phospholipase A1 (phosphatidylethanolamine, n-C18:0) (periplasm), EC 3.1.1.32
   H2O + Phosphatidylethanolamine (dioctadecanoyl, n-C18:0) → 2-Acyl-sn-glycero-3-phosphoethanolamine (n-C18:0) + H+ + Octadecanoate (n-C18:0)  (periplasm)
   Genes: PldA [STM3957]

214. Phospholipase A1 (phosphatidylethanolamine, n-C18:1) (periplasm)
   H2O + Phosphatidylethanolamine (dioctadec-11-enoyl, n-C18:1) → 2-Acyl-sn-glycero-3-phosphoethanolamine (n-C18:1) + H+ + Octadecenoate (n-C18:1)  (periplasm)
   Genes: PldA [STM3957]

215. Phospholipase A2 (phosphatidylethanolamine, n-C12:0) (periplasm)
   H2O + Phosphatidylethanolamine (didodecanoyl, n-C12:0) → 1-Acyl-sn-glycero-3-phosphoethanolamine (n-C12:0) + Dodecanoate (n-C12:0) + H+  (periplasm)
   Genes: PldA [STM3957]

216. Lysophospholipase L1 (2-acylglycerophosphoethanolamine, n-C12:0) (periplasm)
   1-Acyl-sn-glycero-3-phosphoethanolamine (n-C12:0) + H2O → Dodecanoate (n-C12:0) + Sn-Glycero-3-phosphoethanolamine + H+  (periplasm)
   Genes: TesA [STM0506]

217. Glycerophosphodiester phosphodiesterase (Glycerophosphoethanolamine), EC 3.1.4.46, 3.1.4.2
   Sn-Glycero-3-phosphoethanolamine + H2O → Ethanolamine + Glycerol 3-phosphate + H+  (periplasm)
   Genes: GlpQ [STM2282]

218. Phospholipase A2 (phosphatidylethanolamine, n-C14:0) (periplasm)
   H2O + Phosphatidylethanolamine (ditetradecanoyl, n-C14:0) → 1-Acyl-sn-glycero-3-phosphoethanolamine (n-C14:0) + H+ + Tetradecanoate (n-C14:0)  (periplasm)
   Genes: PldA [STM3957]

219. Lysophospholipase L1 (2-acylglycerophosphoethanolamine, n-C14:0) (periplasm)
   1-Acyl-sn-glycero-3-phosphoethanolamine (n-C14:0) + H2O → Sn-Glycero-3-phosphoethanolamine + H+ + Tetradecanoate (n-C14:0)  (periplasm)
   Genes: TesA [STM0506]

220. Phospholipase A2 (phosphatidylethanolamine, n-C14:1) (periplasm)
   H2O + Phosphatidylethanolamine (ditetradec-7-enoyl, n-C14:1) → 1-Acyl-sn-glycero-3-phosphoethanolamine (n-C14:1) + H+ + Tetradecenoate (n-C14:1)  (periplasm)
   Genes: PldA [STM3957]

221. Lysophospholipase L1 (2-acylglycerophosphoethanolamine, n-C14:1) (periplasm)
   1-Acyl-sn-glycero-3-phosphoethanolamine (n-C14:1) + H2O → Sn-Glycero-3-phosphoethanolamine + H+ + Tetradecenoate (n-C14:1)  (periplasm)
   Genes: TesA [STM0506]

222. Phospholipase A2 (phosphatidylethanolamine, n-C16:0) (periplasm)
   H2O + Phosphatidylethanolamine (dihexadecanoyl, n-C16:0) → 1-Acyl-sn-glycero-3-phosphoethanolamine (n-C16:0) + H+ + Hexadecanoate (n-C16:0)  (periplasm)
   Genes: PldA [STM3957]

223. Lysophospholipase L1 (2-acylglycerophosphoethanolamine, n-C16:0) (periplasm)
   1-Acyl-sn-glycero-3-phosphoethanolamine (n-C16:0) + H2O → Sn-Glycero-3-phosphoethanolamine + H+ + Hexadecanoate (n-C16:0)  (periplasm)
   Genes: TesA [STM0506]

224. Phospholipase A2 (phosphatidylethanolamine, n-C16:1) (periplasm)
   H2O + Phosphatidylethanolamine (dihexadec-9enoyl, n-C16:1) → 1-Acyl-sn-glycero-3-phosphoethanolamine (n-C16:1) + H+ + Hexadecenoate (n-C16:1)  (periplasm)
   Genes: PldA [STM3957]

225. Lysophospholipase L1 (2-acylglycerophosphoethanolamine, n-C16:1) (periplasm)
   1-Acyl-sn-glycero-3-phosphoethanolamine (n-C16:1) + H2O → Sn-Glycero-3-phosphoethanolamine + H+ + Hexadecenoate (n-C16:1)  (periplasm)
   Genes: TesA [STM0506]

226. Phospholipase A2 (phosphatidylethanolamine, n-C18:0) (periplasm)
   H2O + Phosphatidylethanolamine (dioctadecanoyl, n-C18:0) → 1-Acyl-sn-glycero-3-phosphoethanolamine (n-C18:0) + H+ + Octadecanoate (n-C18:0)  (periplasm)
   Genes: PldA [STM3957]

227. Lysophospholipase L1 (2-acylglycerophosphoethanolamine, n-C18:0) (periplasm)
   1-Acyl-sn-glycero-3-phosphoethanolamine (n-C18:0) + H2O → Sn-Glycero-3-phosphoethanolamine + H+ + Octadecanoate (n-C18:0)  (periplasm)
   Genes: TesA [STM0506]

228. Phospholipase A2 (phosphatidylethanolamine, n-C18:1) (periplasm)
   H2O + Phosphatidylethanolamine (dioctadec-11-enoyl, n-C18:1) → 1-Acyl-sn-glycero-3-phosphoethanolamine (n-C18:1) + H+ + Octadecenoate (n-C18:1)  (periplasm)
   Genes: PldA [STM3957]

229. Lysophospholipase L1 (2-acylglycerophosphoethanolamine, n-C18:1) (periplasm)
   1-Acyl-sn-glycero-3-phosphoethanolamine (n-C18:1) + H2O → Sn-Glycero-3-phosphoethanolamine + H+ + Octadecenoate (n-C18:1)  (periplasm)
   Genes: TesA [STM0506]

230. Sulfite reductase
   5 H+ + 3 NADH + Sulfite → 3 H2O + Hydrogen sulfide + 3 NAD+  (cytosol)
   Genes: AsrA [STM2548] and AsrB [STM2549] and AsrC [STM2550]

231. Membrane phosphatidylethanolamine composition based on http://www.biomedcentral.com/1752-0509/3/38
   14 Phosphatidylethanolamine (ditetradecanoyl, n-C14:0) + 76 Phosphatidylethanolamine (dihexadecanoyl, n-C16:0) + 4 Phosphatidylethanolamine (dihexadec-9enoyl, n-C16:1) + 2 Phosphatidylethanolamine (dioctadecanoyl, n-C18:0) + 3 Phosphatidylethanolamine (dioctadec-11-enoyl, n-C18:1) ⇌ 2 Membrane phosphatidylethanolamine mixture  (periplasm)

232. Aldose reductase (acetol)
   Acetol cytosol + H+ + NADH → (R)-Propane-1,2-diol + NAD+  (cytosol)
   Genes: GldA [STM4108]

Subsystem: Glycerophospholipid Metabolism